Relations of Homo sapiens PRPF40B in Comparative Toxicogenomics Database, through Pathway Commons
This database curates links between chemicals and genes. Its gene-to-gene pairs are inferred by rule, often only because both genes are linked to the same chemical, so the cited papers may not show a direct effect.

PRPF40B has its expression controlled by INS [PMID 28628672].
PRPF40B is affected by 2,3,7,8-tetrachlorodibenzodioxine [PMID 21570461, 22574217]; 3-isobutyl-1-methyl-7H-xanthine [PMID 28628672]; FR900359 [PMID 37730182]; N(alpha)-methyl-L-tryptophan [PMID 31054353]; Resveratrol [PMID 23557933]; acrylamide [PMID 32763439]; benzo[a]pyrene [PMID 27901495]; bisphenol A [PMID 28505145, 31601247]; bisphenol F [PMID 28628672]; caffeine [PMID 35688186]; cisplatin [PMID 27392435]; coumarin [PMID 35688186]; cyclosporin A [PMID 25562108]; dexamethasone [PMID 28628672]; doxorubicin [PMID 29803840]; entinostat [PMID 27188386]; indometacin [PMID 28628672]; sunitinib [PMID 31533062]; valproic acid [PMID 25979313].